Type: small molecule
Organism: Homo sapiens

Curated causal relations that act on it:
1. SRR (Serine racemase) up-regulates the quantity of [this small molecule] by chemical modification.
  Evidence (PMID 12393813; Mus musculus, brain): High levels of [this small molecule] occur in the brain, challenging the notion that d-amino acids would not be present or play a role in mammals. [this small molecule] levels in the brain are even higher than many l-amino acids, such as asparagine, valine, isoleucine, and tryptophan, among others. [this small molecule] is synthesized by a serine racemase (SR) enzyme, which directly converts l- to [this small molecule]. We now report that SR is a bifunctional enzyme, producing both [this small molecule] and pyruvate in cultured cells and in vitro. Transfection of SR into HEK 293 cells elicits synthesis of [this small molecule] and augmented release of pyruvate to culture media.
2. L-serine (chemical) up-regulates the quantity of [this small molecule] as its precursor.
  Evidence (PMID 12393813; Mus musculus, brain): High levels of [this small molecule] occur in the brain, challenging the notion that d-amino acids would not be present or play a role in mammals. [this small molecule] levels in the brain are even higher than many l-amino acids, such as asparagine, valine, isoleucine, and tryptophan, among others. [this small molecule] is synthesized by a serine racemase (SR) enzyme, which directly converts l- to [this small molecule]. We now report that SR is a bifunctional enzyme, producing both [this small molecule] and pyruvate in cultured cells and in vitro. Transfection of SR into HEK 293 cells elicits synthesis of [this small molecule] and augmented release of pyruvate to culture media.
3. GRIK1 (Glutamate receptor ionotropic, kainate 1) up-regulates the quantity of [this small molecule] by relocalization.
  Evidence (PMID 12393813; Homo sapiens, astroglial cell): Glutamate (L-Glu) released from neurons interacts with kainate-type of glutamate receptors (Kain-R) in astrocytes to stimulate release of [this small molecule]
4. GRIK2 (Glutamate receptor ionotropic, kainate 2) up-regulates the quantity of [this small molecule] by relocalization.
  Evidence (PMID 12393813; Homo sapiens, astroglial cell): Glutamate (L-Glu) released from neurons interacts with kainate-type of glutamate receptors (Kain-R) in astrocytes to stimulate release of [this small molecule]
5. GRIK3 (Glutamate receptor ionotropic, kainate 3) up-regulates the quantity of [this small molecule] by relocalization.
  Evidence (PMID 12393813; Homo sapiens, astroglial cell): Glutamate (L-Glu) released from neurons interacts with kainate-type of glutamate receptors (Kain-R) in astrocytes to stimulate release of [this small molecule]
6. GRIK4 (Glutamate receptor ionotropic, kainate 4) up-regulates the quantity of [this small molecule] by relocalization.
  Evidence (PMID 12393813; Homo sapiens, astroglial cell): Glutamate (L-Glu) released from neurons interacts with kainate-type of glutamate receptors (Kain-R) in astrocytes to stimulate release of [this small molecule]
7. GRIK5 (Glutamate receptor ionotropic, kainate 5) up-regulates the quantity of [this small molecule] by relocalization.
  Evidence (PMID 12393813; Homo sapiens, astroglial cell): Glutamate (L-Glu) released from neurons interacts with kainate-type of glutamate receptors (Kain-R) in astrocytes to stimulate release of [this small molecule]

Regulated entity: D-serine
Identifier: CHEBI:16523